Organism: Escherichia coli O157:H7

Member: Anhydro-N-acetylmuramic acid kinase, gene anmK (Z2654), UniProt Q8X644, EC 2.7.1.170
  1,6-anhydro-N-acetyl-beta-muramate + ATP + H2O = N-acetyl-D-muramate 6-phosphate + ADP + H(+) [RHEA:24952]
  Function: Catalyzes the specific phosphorylation of 1,6-anhydro-N-acetylmuramic acid (anhMurNAc) with the simultaneous cleavage of the 1,6-anhydro ring, generating MurNAc-6-P. Is required for the utilization of anhMurNAc either imported from the medium or derived from its own cell wall murein, and thus plays a role in cell wall recycling.
  Evidence for the pathway: by sequence model
Member: N-acetylmuramic acid 6-phosphate etherase, gene murQ (Z3693), UniProt Q8XBJ2, EC 4.2.1.126
  N-acetyl-D-muramate 6-phosphate + H2O = N-acetyl-D-glucosamine 6-phosphate + (R)-lactate [RHEA:26410]
  Function: Specifically catalyzes the cleavage of the D-lactyl ether substituent of MurNAc 6-phosphate, producing GlcNAc 6-phosphate and D-lactate. Together with AnmK, is also required for the utilization of anhydro-N-acetylmuramic acid (anhMurNAc) either imported from the medium or derived from its own cell wall murein, and thus plays a role in cell wall recycling.
  Evidence for the pathway: by sequence model

Pathway: 1,6-anhydro-N-acetylmuramate degradation (amino-sugar metabolism) in Escherichia coli O157:H7.
